Candidate Homo sapiens genes, from OCR of the figure and alias matching: VEGFA, TGFBR2, VTN, MFSD2A, SMAD7, SMAD1, SMAD2, SMAD3, SMAD4, XIAP, GSK3B, RBPJ, CDH2, CTNNB1, NRARP, LEF1, ABCB1, PLVAP, DLL4, NRP1
Candidate Mus musculus genes, from OCR of the figure and alias matching: Vegfa, Ang2, Tgfbr2, Notch3, Vtn, Mfsd2a, Smad7, Smad1, Smad2, Smad3, Smad4, Xiap, Bc1, Gsk3b, Rbpj, Cdh2, Ctnnb1, Nrarp, Lef1, Dll4, Nrp1

Caption: Pericytes (left, pink) – Tumor growth factor-β (TGF-β) secreted by endothelial cells and pericytes binds to TGF-β receptor 2 (TGFβR2) that phosphorylates activin-like kinase 5 (Alk5) (inhibited by Smad7) activating the downstream Smad signaling cascade. Activated Smad2/3 inhibits pericyte proliferation and migration. Recruitment of Smad4 to Smad2/3 complex transcriptionally promotes pericyte differentiation, expression of contractile/extracellular matrix (ECM) proteins, and pericyte attachment. TGF-β also inhibits nitric oxide (NO) generation promoting survival. Activated Notch3 receptor cleaves its Notch intracellular domain (NICD), which promotes survival. Notch-NICD pathway works cooperatively with TGF-β/TGFβR2-Smad-4 pathway to stimulate Rbpj-mediated expression of N-cadherin that increases blood-brain barrier (BBB) stability. Endothelial cells (right, orange) – VEGF-A/VEGFR2 autocrine/paracrine pathway promotes survival via increased expression of anti-apoptotic Bcl-2, Survivin, and X-linked inhibitor of apoptosis protein (XIAP). Vitronectin secreted by pericytes acts on integrin aV on endothelial cells resulting in NFκB-mediated transcriptional expression of VEGF-A and intracrine-mediated VEGF-A/VEGFR2-dependent Bcl-w expression promoting survival. Pericyte-derived Ang1 acts on endothelial Tie2 receptor, and endothelial-secreted Ang2 blocks Ang1 binding to Tie2, acting as a Tie2 antagonist. Ang1/Tie2 activates phosphatidyl inositol 3-phosphate (PI3K)/Akt pathway resulting in inhibition of glycogen synthase kinase 3β (GSK3P), an inhibitor of β-catenin; this leads to β-catenin nuclear translocation resulting in activation of TCF/LEF transcription factors that control expression of several proteins promoting BBB stability (shown in a box). Notch1/4 contributes to β-catenin-mediated BBB stability via the Notch-regulated ankyrin repeat protein (Nrarp), which increases β-catenin nuclear signaling by inhibiting LEF1 degradation and decreases Notch signaling via NICD destabilization. Additionally, Notch1/4-NICD pathway stimulates PDGF-BB expression and RBP-Jκ-mediated expression of N-cadherin contributing to BBB stability. As in pericytes, TGF-β/TGFβR2 pathway in endothelium similarly activates i) Alk5-Smad2/3/4 complex to transcriptionally promote differentiation, inhibit proliferation, and induce RBP-Jκ-mediated expression of N-cadherin, ii) Alk1-Smad1/5/8 to promote proliferation, and iii) Alk1-PI3K/Akt pathway to promote survival and BBB stability. The major facilitator superfamily domain-containing protein 2a (MFSD2A) facilitates luminal-to-abluminal transport of docosahexaenoic acid (DHA), an essential omega-3 fatty acid, and controls formation of the BBB; its expression depends on the presence of pericytes.
Paper: Pericytes of the neurovascular unit: Key functions and signaling pathways. Melanie D. Sweeney, et al. Nat Neurosci. ;19(6):771-783. PMC5745011, F4
Pathway figure: Pericytes of the neurovascular unit: Key functions and signaling pathways
